Organism: Desulfitobacterium hafniense (strain Y51)

Sub-pathway: D-glyceraldehyde 3-phosphate and glycerone phosphate from D-glucose
Step 2 of 4: Glucose-6-phosphate isomerase, gene pgi (DSY2034), UniProt Q24VW9, EC 5.3.1.9
  alpha-D-glucose 6-phosphate = beta-D-fructose 6-phosphate [RHEA:11816]
  Location: Cytoplasm
  Function: Catalyzes the reversible isomerization of glucose-6-phosphate to fructose-6-phosphate.
  Evidence for the pathway: by sequence model

Sub-pathway: pyruvate from D-glyceraldehyde 3-phosphate
Step 4 of 5: Enolase 1, gene eno1 (DSY0989), UniProt Q24YW4, EC 4.2.1.11
  (2R)-2-phosphoglycerate = phosphoenolpyruvate + H2O [RHEA:10164]
  Cofactors: Mg(2+)
  Location: Cytoplasm. Secreted. Cell surface
  Evidence for the pathway: by sequence model
Step 4 of 5: Enolase 2, gene eno2 (DSY4838), UniProt Q24MW5, EC 4.2.1.11
  (2R)-2-phosphoglycerate = phosphoenolpyruvate + H2O [RHEA:10164]
  Cofactors: Mg(2+)
  Location: Cytoplasm. Secreted. Cell surface
  Evidence for the pathway: by sequence model

Pathway: glycolysis (carbohydrate degradation) in Desulfitobacterium hafniense (strain Y51).
